glcDEFGBA
Escherichia coli K-12 MG1655, RegulonDB 14.5

Location: 3119597-3128021, reverse strand
Promoter sequences: the transcription start is the capital letter

Genes in order:
1. glcD (b2979): glycolate dehydrogenase, predicted FAD-linked subunit
2. glcE (b4468): glycolate dehydrogenase, predicted FAD-binding subunit
3. glcF (b4467): glycolate dehydrogenase, [Fe-S] subunit
4. glcG (b2977): putative heme-binding protein GlcG
5. glcB (b2976): malate synthase G
6. glcA (b2975): glycolate/lactate:H+ symporter GlcA

Transcription units:
- glcB, glcA, from promoter glcBp. Weak evidence.
- glcD, glcE, glcF, glcG, glcB, glcA, from promoter glcDp (sigma70), start -55 from glcD, sequence ggtctgaccggtagctaaagagatagacgaaaacgaaaagcccgcttaataactgttcacAgaagcagcgcgcaaaaatca; activated by IHF, GlcC-glycolate; repressed by PdhR, ArcA-phosphorylated. Strong evidence, PMID 11283302.
